Pathway: pyridoxal 5'-phosphate biosynthesis
Organism: Mycobacterium ulcerans (strain Agy99)

Class: Cofactor biosynthesis

Member: Pyridoxal 5'-phosphate synthase subunit PdxT, gene pdxT (MUL_3248), UniProt A0PSY6, EC 4.3.3.6, 3.5.1.2
  aldehydo-D-ribose 5-phosphate + D-glyceraldehyde 3-phosphate + L-glutamine = pyridoxal 5'-phosphate + L-glutamate + phosphate + 3 H2O + H(+) [RHEA:31507]
  L-glutamine + H2O = L-glutamate + NH4(+) [RHEA:15889]
  Function: Catalyzes the hydrolysis of glutamine to glutamate and ammonia as part of the biosynthesis of pyridoxal 5'-phosphate. The resulting ammonia molecule is channeled to the active site of PdxS.
  Evidence for the pathway: by sequence model
